# two-component system, NarL family, response regulator FusR
KEGG ortholog K20264
Symbol: fusR

Pathways
  Two-component system (map02020)
  Quorum sensing (map02024)

Functional classification
  KEGG Orthology (KO) > Brite Hierarchies > Protein families: signaling and cellular processes > Two-component system
  Two-component system > NarL family > FusK-FusR (virulence regulation)

Cross-references
  COG: COG2197
  GO: 0000156

References
  Pacheco AR et al. Fucose sensing regulates bacterial intestinal colonization. Nature 492:113-7 (2012) doi:10.1038/nature11623
